3-methylarginine biosynthesis

Source: MetaCyc pathway diagram

Identifier: PWY-6511

Processes:
1. arg + 2-oxoglutarate <=> 5-guanidino-2-oxopentanoate + glu
   catalysed by: arginine-α-ketoglutarate transaminase (needs or is activated by PLP) (inhibited by phenylhydrazine, p-chloromercuribenzoate, Hg2+); ArgM
2. 5-guanidino-2-oxopentanoate + SAM => SAH + 5-guanidino-3-methyl-2-oxopentanoate + H+
   catalysed by: MrsA; ArgN
3. asp + 5-guanidino-3-methyl-2-oxopentanoate => oxaloacetate + 3-methylarginine
   catalysed by: MrsB
